SERPINB5 (Homo sapiens): relations recorded in Comparative Toxicogenomics Database
Gene-to-gene relations here were derived automatically, often by joining two papers through a shared chemical. They need not mean that one gene acts on the other.

SERPINB5 controls expression of BAX [PMID 16007219]; BCL2 [PMID 19944674]; SMAD4 [PMID 16007219]; TP53 [PMID 19944674]; VEGFA [PMID 16007219].
SERPINB5 has its expression controlled by GSN [PMID 22403704]; TGFB1 [PMID 30165855]; TP53 [PMID 10692390, 15016801, 17982676].
SERPINB5 is affected by (-)-epigallocatechin 3-gallate [PMID 25839702]; 1,1,1-Trichloro-2-(o-chlorophenyl)-2-(p-chlorophenyl)ethane [PMID 22609851]; 17beta-estradiol [PMID 17404688, 19484750, 19619570, 22609851, 25210133, 30165855]; 17beta-hydroxy-17-methylestra-4,9,11-trien-3-one [PMID 17152098]; 2,3,7,8-tetrachlorodibenzodioxine [PMID 17035482, 19619570]; 2-deoxy-D-glucose [PMID 27931795]; 4,4'-sulfonyldiphenol [PMID 31601247]; 4-hydroxynon-2-enal [PMID 12419474]; 5-aza-2'-deoxycytidine [PMID 16799634, 18060631, 18291368]; 5-fluorouracil [PMID 16391804, 17982676]; Arsenic [PMID 19945496]; CGP 52608 [PMID 28238834]; Copper [PMID 30911355]; Resveratrol [PMID 23272133]; acetylsalicylic acid [PMID 16546864]; adefovir pivoxil [PMID 25596134]; benzo[a]pyrene [PMID 32234424]; benzo[a]pyrene diol epoxide I [PMID 19150397]; biphenyl-2-ol; bisphenol A [PMID 20678512, 25181051, 29718440, 31601247]; butan-1-ol [PMID 29432896]; calcitriol [PMID 26485663]; chelator [PMID 30911355]; chloropicrin [PMID 26352163]; cidofovir anhydrous [PMID 25596134].
SERPINB5 is affected by cisplatin [PMID 19561079]; curcumin [PMID 17290611, 19944674]; dioxygen [PMID 25596134]; formaldehyde [PMID 23649840, 28937961]; fulvestrant [PMID 31601247]; hydrogen peroxide [PMID 12414654]; irinotecan [PMID 16391804]; menadione [PMID 12414654]; methotrexate [PMID 21678067]; methylarsonous acid [PMID 19945496]; microcystin RR [PMID 19111056]; procyanidin B2 [PMID 25839702]; progesterone [PMID 17404688]; quinoline [PMID 18645022]; ribonucleotide; sodium arsenite [PMID 29301061, 34032870]; sulindac sulfide [PMID 15897233]; tanespimycin [PMID 19514085]; tert-butyl hydroperoxide [PMID 12414654]; trichostatin A [PMID 18291368]; valproic acid [PMID 28001369, 29154799].
SERPINB5 is in a complex with RORA.